Organism: Campylobacter upsaliensis RM3195
Source: RegPrecise 3
Regulator type: RNA regulatory element
Size: 1 genes in 1 operons
Method: comparative genomics reconstruction; positions are relative to the first gene's start codon

Regulated operons:
- thiC. Element: ACATAAATGACGGGA... at -146 (score 55.1). Genes: thiC (CUP0321): Thiamine biosynthesis protein ThiC.

Regulon: TPP regulon
Biological process: Riboflavin biosynthesis
Effector: Thiamine pyrophosphate
Regulator family: RF00059
Regulog: TPP - Campylobacteraceae
